Category: IL10
Organism: Homo sapiens
Source: CellChatDB, pathway

Members (6):
- IL10, IL19, IL20, IL22, IL24, IL26